A compound

## Properties
Formula: C19H28O11
Exact mass: 432.1632
Mol weight: 432.42

This compound is Zizybeoside I.
KEGG compound C17564

## Cross-references
PubChem: 96023909
ChEBI: 81187
KNApSAcK: C00032551
J-GLOBAL: J1.272.367I
